Relations of Homo sapiens ELP3 in PhosphoSitePlus, through Pathway Commons

ELP3 has its phosphorylation controlled by ALK [PMID 15592455, 18083107, 20090780, 21253578, 21403953, 21437283 and 6 more].